Possible Homo sapiens genes, matched automatically to the figure's text: TG, KDSR, DES, PC, SMS

Caption: A scheme describing the effects of dimensionality (top left) and the cell malignancy potential (bottom left) on lipid species amounts in the MCF10A breast cancer in vitro model. Lipid-rich areas (red) are observed in the necrotic core with decreasing amounts toward the spheroid periphery alongside large lipid droplets at the periphery. The observed increase in the ratio of neutral to membrane lipid species in 3D versus 2D may be related to large lipid droplet formation through TG synthesis and/or lipid droplet coalescence (top right). The observed increase in sphingolipid species in invasive versus precancer spheroids could be due to enhancement of the de novo sphingolipid synthesis pathway (bottom right, adapted from Ogretmen). Species of lipids increased out of total lipids in 3D invasive spheroids are underlined. CoA = coenzyme A, SPT = serine palmitoyltransferase, KDSR = 3-ketosphinganine reductase, CERS = (dihydro)ceramide synthases, DES = dihydroceramide desaturase, SMS = sphingomyelin synthase, CDase = ceramidases.
Paper: Mapping and Profiling Lipid Distribution in a 3D Model of Breast Cancer Progression. Netta Vidavsky, et al. ACS Cent Sci. 2019 May 22;5(5):768-780. PMC6535773, F6
Pathway figure: Dimensionality and the cell malignancy potential on lipid species amounts in the MCF10A breast cancer in vitro model
